TNFR2 non-canonical NF-kB pathway

Organism: Homo sapiens
Source: Reactome R-HSA-5668541; GO: tumor necrosis factor-mediated signaling pathway (GO:0033209)

Tumor necrosis factor-alpha (TNFA) exerts a wide range of biological effects through TNF receptor 1 (TNFR1) and TNF receptor 2 (TNFR2). Under normal physiological conditions TNFR2 exhibits more restricted expression, being found on certain subpopulation of immune cells and few other cell types (Grell et al. 1995 ). TNFR1 mediated signalling pathways have been very well characterized but, TNFR2 has been much less well studied. TNFR1 upon activation by TNFA activates apoptosis through two pathways, involving the adaptor proteins TNFR1-associated death domain (TRADD) and fas-associated death domain (FADD). In contrast, TNFR2 signalling especially in highly activated T cells, induces cell survival pathways that can result in cell proliferation by activating transcription factor NF-kB (nuclear factor-kB) via the alternative non-canonical route. TNFR2 signalling seems to play an important role, in particular for the function of regulatory T cells. It offers protective roles in several disorders, including autoimmune diseases, heart diseases, demyelinating and neurodegenerative disorders and infectious diseases (Faustman & Davis 2010).
Activation of the non-canonical pathway by TNFR2 is mediated through a signalling complex that includes TNF receptor-associated factor (TRAF2 and TRAF3), cellular inhibitor of apoptosis (cIAP1 and cIAP2), and NF-kB-inducing kinase (NIK). In this complex TRAF3 functions as a bridging factor between the cIAP1/2:TRAF2 complex and NIK. In resting cells cIAP1/2 in the signalling complex mediates K48-linked polyubiquitination of NIK and subsequent proteasomal degradation making NIK levels invisible. Upon TNFR2 stimulation, TRAF2 is recruited to the intracellular TRAF binding motif and this also indirectly recruits TRAF1 and cIAP1/2, as well as TRAF3 and NIK which are already bound to TRAF2 in unstimulated cells. TRAF2 mediates K63-linked ubiquitination of cIAP1/2 and this in turn mediates cIAP dependent K48-linked ubiquitination of TRAF3 leading to the proteasome-dependent degradation of the latter. As TRAF3 is degraded, NIK can no longer interact with TRAF1/2:cIAP complex. As a result NIK concentration in the cytosol increases and NIK gets stabilised and activated. Activated NIK phosphorylates IKKalpha, which in turn phosphorylates p100 (NFkB2) subunit. Phosphorylated p100 is also ubiquitinated by the SCF-beta-TRCP ubiquitin ligase complex and is subsequently processed by the proteaseome to p52, which is a transcriptionally competent NF-kB subunit in conjunction with RelB (Petrus et al. 2011, Sun 2011, Vallabhapurapu & Karin 2009).
Evidence (PubMed): 19680262, 21173796, 17047224, 24298274, 24432023, 21232019, 20489699, 22017430

Part of: Cytokine Signaling in Immune system
Sub-pathways:
- NIK-->noncanonical NF-kB signaling
- TNF receptor superfamily (TNFSF) members mediating non-canonical NF-kB pathway
- TNFs bind their physiological receptors

Steps, following the curated links (steps without a link are placed after those that make their inputs):

Step 1. TNFA binds TNFR2
Inputs: TNFRSF1B + TNF(1-233) trimer
Outputs: TNFA trimer:TNFR2
Compartment: plasma membrane
Tumor necrosis factor alpha (TNFA) exists in two biologically active forms, a transmembrane TNF-alpha (tmTNFA) and secretory TNF-alpha (sTNFA). tmTNFA is expressed as a functional 26kDa homotrimer transmembrane protein, which can be cleaved by a metalloproteinase TNFA-converting enzyme (TACE or ADAM17) to release the extracellular C-terminal portion with 17kDa, sTNFA. Tumor necrosis factor receptor superfamily member 1B (TNFRSF1B or hereafter referred as TNFR2) preferentially binds with membrane integrated TNFA (Grell et al. 1995) and can activate the noncanonical NF-kB pathway (Rauert et al. 2010) as well as canonical NF-kB pathway (Marchetti et al. 2004).
Where:
  TNF(1-233) trimer = complex of 3 TNF-a
  TNFA trimer:TNFR2 = complex of TNFRSF1B, TNF(1-233) trimer
Evidence (PubMed): 8521496, 9247583, 20038584, 15155767
Followed by: step 2

Step 2. 2xTNFR2 binds TNFA trimer:TNFR2
Inputs: 2 TNFRSF1B + TNFA trimer:TNFR2
Outputs: TNFA trimer:TNFR2 trimer
Compartment: plasma membrane
TNF receptor-associated factor 2 (TNFR2) undergoes trimerization upon binding of transmembrane bound TNFA (tmTNFA) trimers, which leads to recruitment of TRAF2 to the intracellular TRAF-binding motif of TNFR2.
Where:
  TNFA trimer:TNFR2 trimer = complex of 3 TNFRSF1B, TNF(1-233) trimer
Evidence (PubMed): 21081755
Followed by: step 3

Step 3. cIAP1,2:TRAF2:TRAF3:NIK complex binds TNFR2 trimer
Inputs: cIAP1,2:TRAF2:TRAF3:NIK [cytosol] + TNFA trimer:TNFR2 trimer [plasma membrane]
Outputs: TNFA:TNFR2 heterotrimer:cIAP1,2:TRAF2:TRAF3:NIK [plasma membrane]
Tumor necrosis factor receptor 2 (TNFR2) signalling starts with recruitment of the adaptor protein TNF receptor-associated factor 2 (TRAF2) to the intracellular TRAF-binding motif and consequently to indirect recruitment of the TRAF2 associated proteins cellular inhibitors of apoptosis 1 and 2 (cIAP1 and cIAP2), along with a complex of TRAF3 and NF-kB-inducing kinase (NIK) which already interact with TRAF2 in unstimulated cells (Song & Donner. 1994, Rothe et al. 1995, Rothe et al. 1994). In resting cells usually NIK is targeted for ubiquitination and proteasomal degradation however in stimulated cells NIK escapes the ubiquitination by the cIAP1,2:TRAF2::TRAF3 complex due to rapid degradation of TRAF3.
Where:
  cIAP1,2:TRAF2:TRAF3:NIK = complex of TRAF2:cIAP1,2, TRAF3:NIK
  TRAF2:cIAP1,2 = complex of TRAF2, cIAP1,2
  cIAP1,2 = any of BIRC2, BIRC3
  TRAF3:NIK = complex of TRAF3, MAP3K14
  TNFA:TNFR2 heterotrimer:cIAP1,2:TRAF2:TRAF3:NIK = complex of cIAP1,2:TRAF2:TRAF3:NIK, TNFA trimer:TNFR2 trimer
Evidence (PubMed): 25152365, 19815541, 8069916, 7544915, 8702708, 8548810, 7639698
Followed by: step 4

Step 4. TRAF2 ubiquitinates cIAP1,2 in cIAP1,2:TRAF1:TRAF2:TRAF3:NIK
Inputs: Non-canonical NF-kB initiating TNFRSF memebers [plasma membrane] + K63polyUb [cytosol]
Outputs: TNFSF:TNFRSF heterotrimer:K63polyUb-cIAP1,2:TRAF2:TRAF3:NIK [plasma membrane]
Enzyme or catalyst: Non-canonical NF-kB initiating TNFRSF memebers [plasma membrane], transferase activity (active unit: K63polyUb-cIAP1,2) (EC 2)
Following recruitment to receptor, TRAF2 mediates K63-linked polyubiquitination of cIAP1 and cIAP2. In addition to being an adaptor that recruits cIAP1/2 and TRAF3 to the receptor TRAF2 is also an E3 that activates cIAP1/2, through their K63-linked ubiquitination. This K63-linked ubiquitination stimulates the K48-ubiquitin ligase function of cIAP1/2 and may impose a change in the substrate specificity of cIAP1/2. Thus, rather than ubiquitinating NIK, cIAP1/2 ubiquitinates TRAF3 leading to its degradation (Vallabhapurapu et al. 2008, Wallach & Kovalenko 2008).
Where:
  Non-canonical NF-kB initiating TNFRSF memebers = any of 3xFn14:TWEAK:cIAP1,2:TRAF2:TRAF3:NIK, 3xRANK:RANKL,sRANKL trimer:cIAP1,2:TRAF2:TRAF3:NIK, CD40:CD40L trimer:cIAP1,2:TRAF2:TRAF3:NIK, 3xBAFFR:BAFF trimer:TRAF3:NIK, 3xLTBR:lymphotoxin,TNFSF14 trimer:cIAP1,2:TRAF2:TRAF3:NIK, TNFA:TNFR2 heterotrimer:cIAP1,2:TRAF2:TRAF3:NIK
  3xFn14:TWEAK:cIAP1,2:TRAF2:TRAF3:NIK = complex of cIAP1,2:TRAF2:TRAF3:NIK, 3xFN14:sTWEAK,TWEAK homotrimer
  3xFN14:sTWEAK,TWEAK homotrimer = complex of 3 TNFRSF12A, sTWEAK,TWEAK homotrimers
  sTWEAK,TWEAK homotrimers = any of TWEAK trimer, sTWEAK trimer
  TWEAK trimer = complex of 3 TNFSF12
  sTWEAK trimer = complex of 3 sTWEAK (TNFSF12)
  3xRANK:RANKL,sRANKL trimer:cIAP1,2:TRAF2:TRAF3:NIK = complex of cIAP1,2:TRAF2:TRAF3:NIK, 3xRANK:RANKL,sRANKL trimer
  3xRANK:RANKL,sRANKL trimer = complex of 3 TNFRSF11A, RANKL,sRANKL trimer
  RANKL,sRANKL trimer = any of RANKL trimer, sRANKL trimer
  RANKL trimer = complex of 3 TNFSF11
  sRANKL trimer = complex of 3 sRANKL (TNFSF11)
  CD40:CD40L trimer:cIAP1,2:TRAF2:TRAF3:NIK = complex of cIAP1,2:TRAF2:TRAF3:NIK, CD40:CD40L trimer
  CD40:CD40L trimer = complex of CD40LG trimer, CD40 trimer
  CD40LG trimer = complex of 3 CD40LG(1-261)
  CD40 trimer = complex of 3 CD40-1
  3xBAFFR:BAFF trimer:TRAF3:NIK = complex of cIAP1,2:TRAF2:TRAF3:NIK, 3xBAFFR:BAFF trimer
  3xBAFFR:BAFF trimer = complex of sBAFF trimer, 3 TNFRSF13C
  sBAFF trimer = complex of 3 sBAFF (TNFSF13B)
  3xLTBR:lymphotoxin,TNFSF14 trimer:cIAP1,2:TRAF2:TRAF3:NIK = complex of cIAP1,2:TRAF2:TRAF3:NIK, 3xLTBR:lymphotoxin,TNFSF14 trimer
  3xLTBR:lymphotoxin,TNFSF14 trimer = complex of 2 LTBR, LTBR:lymphotoxin,TNFSF14 trimer
  LTBR:lymphotoxin,TNFSF14 trimer = complex of LTBR, LTBR ligands
  LTBR ligands = any of TNFSF14 trimer, LTA1B2,LTA2B1
  TNFSF14 trimer = complex of 3 TNFSF14
  LTA1B2,LTA2B1 = any of LTA1B2, LTA2B1
  LTA1B2 = complex of 2 LTB, LTA
  LTA2B1 = complex of LTB, 2 LTA
  TNFSF:TNFRSF heterotrimer:K63polyUb-cIAP1,2:TRAF2:TRAF3:NIK = complex of TRAF1:TRAF2:K63polyUb-cIAP1,2, TNFRSF:TNFSF trimers, TRAF3:NIK
  TRAF1:TRAF2:K63polyUb-cIAP1,2 = complex of K63polyUb-cIAP1,2, TRAF2
  K63polyUb-cIAP1,2 = any of K63polyUb-BIRC2, K63polyUb-BIRC3
  K63polyUb-BIRC2: with ubiquitinylated lysine
  K63polyUb-BIRC3: with ubiquitinylated lysine
  TNFRSF:TNFSF trimers = any of 3xBAFFR:BAFF trimer, 3xFN14:sTWEAK,TWEAK homotrimer, 3xLTBR:lymphotoxin,TNFSF14 trimer, 3xRANK:RANKL,sRANKL trimer, CD40:CD40L trimer, TNFA trimer:TNFR2 trimer
Evidence (PubMed): 19008929, 18635759, 18997794, 18997792
Followed by: step 5

Step 5. K63polyUb-cIAP1,2 ubiquitinates TRAF3
Inputs: TNFSF:TNFRSF heterotrimer:K63polyUb-cIAP1,2:TRAF2:TRAF3:NIK [plasma membrane] + K48-polyubiquitin [cytosol]
Outputs: TNFSF:TNFRSF heterotrimer:TRAF2:K63polyUb-cIAP1,2:K48polyUb-TRAF3:NIK [plasma membrane]
Enzyme or catalyst: TNFSF:TNFRSF heterotrimer:K63polyUb-cIAP1,2:TRAF2:TRAF3:NIK [plasma membrane], ubiquitin-protein transferase activity (active unit: K63polyUb-cIAP1,2) (EC 6.3.2.19)
cIAP1,2 targets NIK for ubiquitination and degradation under unstimulated conditions but redirects its destructive action towards TRAF3 in response to receptor signals. K63polyUb-cIAP1,2 catalyses K48-linked polyubiquitination of TRAF3 leading to signal-induced TARF3 degradation.
Where:
  TNFSF:TNFRSF heterotrimer:TRAF2:K63polyUb-cIAP1,2:K48polyUb-TRAF3:NIK = complex of TRAF1:TRAF2:K63polyUb-cIAP1,2, TNFRSF:TNFSF trimers, K48polyUb-TRAF3:NIK
  K48polyUb-TRAF3:NIK = complex of MAP3K14, K48polyUb-TRAF3
  K48polyUb-TRAF3: with ubiquitinylated lysine
Evidence (PubMed): 18635759, 18997794, 18997792
Followed by: step 6

Step 6. Protesomal degradation of K48polyUb-TRAF3
Inputs: TNFSF:TNFRSF heterotrimer:TRAF2:K63polyUb-cIAP1,2:K48polyUb-TRAF3:NIK [plasma membrane]
Outputs: TRAF1:TRAF2:K63polyUb-cIAP1,2 [cytosol] + MAP3K14 [cytosol] + TNFRSF:TNFSF trimers [plasma membrane]
Enzyme or catalyst: 26S proteasome [cytosol], endopeptidase activity
K48-linked ubiquitination of TRAF3 further leads to its proteasome-dependent degradation. The resultant degradation of TRAF3 releases NIK from the cIAPs ubiquitin-ligase complex. NIK can escape from ubiquitination and subsequent degradation resulting in accumulation in the cytosol (Sas et al. 2012).
Where:
  26S proteasome = complex of 20S CP, 19S regulatory particle
  20S CP = complex of 2 20S CP inner ring, 2 20S CP outer ring
  20S CP inner ring = complex of PSMB3, PSMB7, PSMB5, PSMB6, PSMB4, PSMB2, PSMB1
  20S CP outer ring = complex of PSMA6, PSMA3, PSMA7, PSMA1, PSMA5, PSMA2, PSMA4
  19S regulatory particle = complex of 19S RP lid, 19S RP base
  19S RP lid = complex of PSMD8, LP2
  LP2 = complex of 19S RP Lid Module 1, 19S RP LP3
  19S RP Lid Module 1 = complex of PSMD11, RPN8:RPN5:RPN9:RPN11
  RPN8:RPN5:RPN9:RPN11 = complex of PSMD14, PSMD7, PSMD12, PSMD13
  19S RP LP3 = complex of PSMD6, PSMD3, SEM1
  19S RP base = complex of ADRM1, PSMD1, RPT5:RPT4, PSMC2:PSMC1:PSMD2, RPT3:RPT6
  RPT5:RPT4 = complex of PSMC6, PSMC3
  PSMC2:PSMC1:PSMD2 = complex of RPT1:RPT2, PSMD2
  RPT1:RPT2 = complex of PSMC1, PSMC2
  RPT3:RPT6 = complex of PSMC5, PSMC4
Evidence (PubMed): 18997794, 15084608, 22963717
Leads on, in another pathway, to: NIK autophosphorylates on T559 (in NIK-->noncanonical NF-kB signaling); Activation of NIK (in Dectin-1 mediated noncanonical NF-kB signaling)

Step 7. TRAF3:NIK binds TRAF2:cIAP1/2
Inputs: TRAF2:cIAP1,2 + TRAF3:NIK
Outputs: cIAP1,2:TRAF2:TRAF3:NIK
Compartment: cytosol
Mitogen-activated protein kinase kinase kinase 14 (MAP3K14 also named as NIK) is a central signalling component of the non-canonical pathway which integrates signals from TNFR2 and activates IkB kinase-alpha (IkBA) for triggering p100 phosphorylation and processing (Sun 2011). A tight control of NIK stability is essential to achieve controlled activation of the noncanonical NF-kB signalling upon TNFR2 activation. In unstimulated cells the level of NIK protein is extremely low, which is due to constant degradation by a ubiquitination-dependent mechanism (Liao et al. 2004). Proteasomal degradation of NIK occurs on assembly of a regulatory complex through TRAF3 complexed with NIK and TRAF2 which exists in a preassembled complex with cellular Inhibitor of apoptosis 1 (cIAP1) and cIAP2 (cIAP1,2:TRAF2::TRAF3:NIK). The c-IAPs do not directly contact TNFR2, but rather associate with TRAF2 through their N-terminal BIR motif-comprising domain (Rothe et al. 1995, Shu et al. 1996). TRAF3 functions as a bridging factor between cIAP1/2-TRAF2 E3 complex and NIK enabling cIAP to mediate K48 linked ubiquitination of NIK (Zarnegar et al. 2008, Vallabhapurapu et al. 2008, Li et al. 2004).
Evidence (PubMed): 11907583, 21173796, 8943045, 18997794, 15084608, 8548810, 18997792
Followed by: step 8

Step 8. cIAP1,2 ubiquitinates NIK in cIAP1,2:TRAF2::TRAF3:NIK
Inputs: cIAP1,2:TRAF2:TRAF3:NIK + K48-polyubiquitin
Outputs: TRAF3 + K48polyUb-NIK (MAP3K14) + TRAF2:cIAP1,2
Compartment: cytosol
Enzyme or catalyst: cIAP1,2:TRAF2:TRAF3:NIK, ubiquitin-protein transferase activity (active unit: cIAP1,2) (EC 6.3.2.19)
Inhibitors (-): TNFSF:TNFRSF heterotrimer:K63polyUb-cIAP1,2:TRAF2:TRAF3:NIK [plasma membrane]
TNF receptor-associated factor 2 (TRAF2) and cellular inhibitors of apoptosis 1 and 2 (cIAP1,2) are both RING-containing ubiquitin protein ligase (E3), and the interplay between these two protein families and other molecules in the receptor complex is critical in the propagation of downstream signals (Rothe et al. 1995, Yang et al., 2000). cIAP1,2 initiates proteasomal degradation of NIK by mediating its K48-linked ubiquitination (K48-(Ub)n).
Where:
  K48polyUb-NIK (MAP3K14): with ubiquitinylated lysine
Evidence (PubMed): 10797013, 18997794, 8548810
Followed by: step 9

Step 9. 26Sproteasome degrades K48polyUb-NIK
Inputs: K48polyUb-NIK (MAP3K14)
Compartment: cytosol
Enzyme or catalyst: 26S proteasome, endopeptidase activity
Polyubiquitinated NIK is targeted for proteasomal degradation and as a consequence the NIK levels are invisible and thus prevent non-canonical NF-kB activation.
Evidence (PubMed): 10797013, 18997794

Step 10. TNF-alpha inhibitors bind to TNF(1-233) trimer
Inputs: TNF(1-233) trimer [plasma membrane] + TNF-alpha inhibitors [extracellular region]
Outputs: TNF-alpha inhibitors:TNF(1-233) trimer [plasma membrane]
Clinical evidence and experimental studies in rodents suggest that signaling by soluble TNF is associated with chronic and excessive inflammation in autoimmune diseases, whereas signaling by the membrane form (as shown here) plays an essential role in resolving inflammation and maintaining immunity toward pathogens, especially to Mycobacterium tuberculosis (Perrier et al, 2013). The available TNF-alpha inhibitors (aducanumab, infliximab, certolizumab, etanercept, golimumab) neutralize both the soluble and the membrane form, which explains the increased susceptibility to infections. They are approved for juvenile and adult rheumatic and psoriatic arthritis, Crohn's disease, ulcerative colitis, ankylosing spondylitis, and several other rare diseases. Main side effects can be infections, lymphoma, congestive heart failure, a lupuslike syndrome, induction of auto-antibodies and injection site reactions. The incidence of all these effects is very low, however (Scheinfeld, 2004).
Where:
  TNF-alpha inhibitors = any of adalimumab (4860), certolizumab pegol (6774), etanercept (6789), golimumab (6776), infliximab (5004)
  TNF-alpha inhibitors:TNF(1-233) trimer = complex of TNF(1-233) trimer, TNF-alpha inhibitors
Evidence (PubMed): 17636564, 21091114, 15370396, 22649027
Follows, from another pathway: TNF-α is cleaved by ADAM17 (TACE) (in TNF signaling)

Genes (sub-pathways included) (93): 4860, 5004, 6774, 6776, 6789, ADRM1, BIRC2, BIRC3, BTRC, CD27, CD40, CD40LG, CD70, CHUK, CUL1, EDA, EDA2R, EDAR, EDARADD, FASLG, FBXW11, LTA, LTB, LTBR, MAP3K14, NFKB2, PSMA1, PSMA2, PSMA3, PSMA4, PSMA5, PSMA6, PSMA7, PSMB1, PSMB2, PSMB3, PSMB4, PSMB5, PSMB6, PSMB7, PSMC1, PSMC2, PSMC3, PSMC4, PSMC5, PSMC6, PSMD1, PSMD11, PSMD12, PSMD13, PSMD14, PSMD2, PSMD3, PSMD6, PSMD7, PSMD8, RELB, RPS27A, SEM1, SKP1, TNF, TNFRSF11A, TNFRSF11B, TNFRSF12A, TNFRSF13B, TNFRSF13C, TNFRSF14, TNFRSF17, TNFRSF18, TNFRSF1A, TNFRSF1B, TNFRSF25, TNFRSF4, TNFRSF6B, TNFRSF8, TNFRSF9, TNFSF11, TNFSF12, TNFSF13, TNFSF13B, TNFSF14, TNFSF15, TNFSF18, TNFSF4, TNFSF8, TNFSF9, TRAF2, TRAF3, UBA3, UBA52, UBB, UBC, UBE2M